Organism: Homo sapiens
Source: CollecTRI2
Regulator class: DNA-binding transcription factor
Content: signed links from curated resources and from text mining of abstracts (ExTRI2); counts in brackets are statements of an increase or a decrease

Activated targets (31):
- MMP3 (matrix metallopeptidase 3): ExTRI2; PMID 26135141
- ELK1 (ETS transcription factor ELK1): ExTRI2; PMID 23064471
- ALDH1A2 (aldehyde dehydrogenase 1 family member A2): ExTRI2; PMID 21497760
- PVR (PVR cell adhesion molecule): ExTRI2; PMID 35633885
- KLF4 (KLF transcription factor 4): ExTRI2 (2 up, 0 down); PMID 37528397
- IGF1 (insulin like growth factor 1): ExTRI2; PMID 25252870
- EGR2 (early growth response 2): ExTRI2; PMID 7903632, 7956823, 8102800
- HOXB2 (homeobox B2): ExTRI2; PMID 9242495
- MAP2 (microtubule associated protein 2): NTNU Curated; PMID 18512762
- SMAD3 (SMAD family member 3): ExTRI2 (2 up, 0 down); PMID 36228347
- HOXB1 (homeobox B1): ExTRI2, TFactS (4 up, 0 down); PMID 19115252, 17131398, 11278854, 10662633, 7956823, 7903632, 20336696, 12060683 and 2 more
- SNAI1 (snail family transcriptional repressor 1): ExTRI2; PMID 26135141
- CCND1 (cyclin D1): ExTRI2, TRRUST, GOA (4 up, 0 down); PMID 15665309, 23534758, 26791264, 30783466
- STAT3 (signal transducer and activator of transcription 3): ExTRI2 (2 up, 0 down); PMID 18276758, 33328510
- PRLR (prolactin receptor): ExTRI2, NTNU Curated (6 up, 0 down); PMID 23064471
- VEGFD (vascular endothelial growth factor D): ExTRI2; PMID 37760250
- HMOX1 (heme oxygenase 1): ExTRI2; PMID 35633885
- NPTN (neuroplastin): ExTRI2; PMID 17213808
- RELA (RELA proto-oncogene, NF-kB subunit): ExTRI2; PMID 37528397
- ARG1 (arginase 1): ExTRI2; PMID 33328510
- EPHA2 (EPH receptor A2): ExTRI2, TFactS (2 up, 0 down); PMID 9733765, 20336696
- BCL2 (BCL2 apoptosis regulator): ExTRI2, TRRUST (5 up, 0 down); PMID 12482855, 15665309, 24312487, 37923054, 30783466
- PAX3 (paired box 3): ExTRI2, GEREDB (2 up, 0 down); PMID 15465489
- MEIS3 (Meis homeobox 3): ExTRI2; PMID 33520978
- MYC (MYC proto-oncogene, bHLH transcription factor): ExTRI2, TRRUST (2 up, 0 down); PMID 15665309, 28584089
- STAT5A (signal transducer and activator of transcription 5A): ExTRI2; PMID 23064471, 24789793
- MAP2K1 (mitogen-activated protein kinase kinase 1): ExTRI2 (2 up, 0 down); PMID 17213808
- GRB2 (growth factor receptor bound protein 2): ExTRI2, GEREDB (3 up, 0 down); PMID 17213808
- STAT5B (signal transducer and activator of transcription 5B): ExTRI2 (2 up, 0 down); PMID 23064471, 18276758
- NFE2L2 (NFE2 like bZIP transcription factor 2): ExTRI2; PMID 35633885
- CDH6 (cadherin 6): ExTRI2, GEREDB (2 up, 0 down); PMID 9126293

Repressed targets (12):
- AKT1 (AKT serine/threonine kinase 1): ExTRI2 (1 up, 1 down); PMID 26135141, 31950785
- BAX (BCL2 associated X, apoptosis regulator): ExTRI2 (1 up, 1 down); PMID 37923054, 31950785, 30783466
- CDH1 (cadherin 1): ExTRI2; PMID 26135141
- DAB2 (DAB adaptor protein 2): ExTRI2; PMID 15722554
- ESR1 (estrogen receptor 1): ExTRI2 (0 up, 2 down); PMID 34490074
- EZH2 (enhancer of zeste 2 polycomb repressive complex 2 subunit): ExTRI2; PMID 35018436
- GATA4 (GATA binding protein 4): ExTRI2; PMID 15722554
- MITF (melanocyte inducing transcription factor): ExTRI2, NTNU Curated (0 up, 2 down); PMID 23435427
- MMP2 (matrix metallopeptidase 2): ExTRI2; PMID 31950785
- NANOG (Nanog homeobox): ExTRI2 (0 up, 2 down); PMID 33230449, 28584089
- PCNA (proliferating cell nuclear antigen): ExTRI2, TRRUST; PMID 17213808, 31950785
- SOX17 (SRY-box transcription factor 17): ExTRI2, GEREDB (0 up, 2 down); PMID 18512762, 15722554

Targets with no sign in the literature, given a positive sign by the database's default rules (38):
- NNAT (neuronatin): ExTRI2; PMID 15722554
- NKX2-5 (NK2 homeobox 5): TFactS
- FOXA2 (forkhead box A2): ExTRI2; PMID 15722554
- IGF2 (insulin like growth factor 2): ExTRI2; PMID 15722554
- ESRRB (estrogen related receptor beta): ExTRI2; PMID 28584089
- EPAS1 (endothelial PAS domain protein 1): ExTRI2, TRRUST; PMID 17213808
- EDN2 (endothelin 2): ExTRI2; PMID 35223488
- MRAS (muscle RAS oncogene homolog): ExTRI2; PMID 15722554
- LAMA1 (laminin subunit alpha 1): ExTRI2; PMID 15722554
- RHOB (ras homolog family member B): ExTRI2, NTNU Curated; PMID 15722554
- HOTAIRM1 (HOXA transcript antisense RNA, myeloid-specific 1): ExTRI2; PMID 32284737
- IBSP (integrin binding sialoprotein): ExTRI2; PMID 15722554
- FGF3 (fibroblast growth factor 3): ExTRI2; PMID 7903632
- CDK2 (cyclin dependent kinase 2): ExTRI2; PMID 23534758
- SST (somatostatin): ExTRI2; PMID 12060683
- GBX2 (gastrulation brain homeobox 2): ExTRI2; PMID 15722554
- SOX2 (SRY-box transcription factor 2): ExTRI2; PMID 28584089
- L1CAM (L1 cell adhesion molecule): ExTRI2, TFactS; PMID 7917011
- POSTN (periostin): ExTRI2; PMID 15722554
- COL4A1 (collagen type IV alpha 1 chain): ExTRI2; PMID 15722554
- KLF5 (KLF transcription factor 5): ExTRI2; PMID 15722554
- HOXA4 (homeobox A4): ExTRI2; PMID 7622051
- CDC25A (cell division cycle 25A): ExTRI2; PMID 23534758
- CAT (catalase): ExTRI2; PMID 17213808
- FOXQ1 (forkhead box Q1): ExTRI2; PMID 15722554
- ENO1 (enolase 1): ExTRI2; PMID 37286120
- CDKN2B (cyclin dependent kinase inhibitor 2B): ExTRI2; PMID 15722554
- WNT3A (Wnt family member 3A): ExTRI2; PMID 15722554
- BDNF (brain derived neurotrophic factor): ExTRI2; PMID 15722554
- HOTAIR (HOX transcript antisense RNA): ExTRI2; PMID 30596070
- IER3 (immediate early response 3): ExTRI2, TRRUST; PMID 17213808
- CD274 (CD274 molecule): ExTRI2; PMID 35022270
- PGK1 (phosphoglycerate kinase 1): ExTRI2; PMID 37286120
- LAMB1 (laminin subunit beta 1): GEREDB; PMID 10480883
- MIR100 (microRNA 100): ExTRI2; PMID 24559685
- NCAM1 (neural cell adhesion molecule 1): TFactS
- LYL1 (LYL1 basic helix-loop-helix family member): TRRUST; PMID 19608273
- COL1A1 (collagen type I alpha 1 chain): ExTRI2; PMID 15722554

Regulator: HOXA1 (homeobox A1)
